WNT4 (wingless-type MMTV integration site family, member 4)
Signalling relations curated in SPIKE. Organism: Homo sapiens.

- Member of: Noncanonical WNTs (family)
- Upstream: SFRP2 inhibits (-) WNT4 by physical interaction [Lescher 1998, PMID 9853965]
- Upstream: SFRP1 inhibits (-) WNT4 by physical interaction [Yoshino 2001, PMID 11287180]
- Upstream: ESR1 activates (+) WNT4 by transcription regulation [Miyakoshi 2009, PMID 20126574]
- Downstream: WNT4 activates (+) Frizzled. Extracted automatically from Kegg XML filespath:hsa04310
- Interacts with: FZD6 [PMID 10557084]; SFRP2 [PMID 9853965]